MNXR202973: reaction in the MetaNetX namespace

Reaction: cholate (MNXM1371683) + L-phenylalanine (MNXM741664) = L-phenylalanocholate (MNXM1410633) + H2O (WATER)
Mass and charge balanced.

The same reaction in each source database:
- Rhea 79123: cholate + L-phenylalanine = L-phenylalanocholate + H2O
